Curated chemical-gene interactions, Comparative Toxicogenomics Database
Organism: Rattus norvegicus

The compound results in decreased expression of mRNA:
- Akr1c3, Cyp27a1, Cyp2b2, Cyp51, Dhcr7, Fos, Gapdh, Hspb1, Map3k1, Pask, Rara, Scd, Sod1 (PMID 12815608)

The compound results in increased expression of mRNA:
- Gjb2, Hmox1, Kng1, Myc (PMID 12815608)

The compound affects the expression of mRNA:
- Hmox1 (PMID 22954530)

Compound: Sodium Dodecyl Sulfate (MeSH D012967)
